A KEGG ortholog group

Functional classification
KEGG Orthology (KO) > Brite Hierarchies > Protein families: genetic information processing > Transfer RNA biogenesis
Enzymes > 4. Lyases > 4.1  Carbon-carbon lyases > 4.1.3  Oxo-acid-lyases > 4.1.3.44  tRNA 4-demethylwyosine synthase (AdoMet-dependent)
Transfer RNA biogenesis > Eukaryotic type > tRNA modification factors > Methyltransferases

The ortholog described above: tRNA wybutosine-synthesizing protein 1
KEGG ortholog K15449
Symbol: TYW1
EC: 4.1.3.44

Genes in model organisms
Homo sapiens (human): TYW1B, TYW1
Mus musculus (house mouse): Tyw1
Saccharomyces cerevisiae (budding yeast): TYW1
Arabidopsis thaliana (thale cress): AT1G75200
Rattus norvegicus (rat): Tyw1
Danio rerio (zebrafish): tyw1
Schizosaccharomyces pombe (fission yeast): tyw1
Oryza sativa japonica (Japanese rice): TYW1

Cross-references
COG: COG0731

References
Noma A et al. Biosynthesis of wybutosine, a hyper-modified nucleoside in eukaryotic phenylalanine tRNA. EMBO J 25:2142-54 (2006) doi:10.1038/sj.emboj.7601105
Goto-Ito S et al. Structure of an archaeal TYW1, the enzyme catalyzing the second step of wye-base biosynthesis. Acta Crystallogr D Biol Crystallogr 63:1059-68 (2007) doi:10.1107/S0907444907040668
